Putative signaling mechanisms for apelin’s regulation of insulin sensitivity
Apelin and insulin resistance: another arrow for the quiver?. Shiming Xu, et al. J Diabetes. ;3(3):225-231. PMC3156858, Figure 1

Putative signaling mechanisms for apelin’s regulation of insulin sensitivity. Apelin directly enhances glucose uptake via a pathway involving AMPK and eNOS. Apelin also inhibits lipolysis via phosphorylative regulation of HSL, indirectly increasing insulin sensitivity by reducing FFA release to the circulation. Abbreviations: AC (adenylate cyclase), AMPK (AMP-mediated protein kinase), eNOS (endothelial nitric oxide synthase), FFA (free fatty acid), HSL (hormone sensitive lipase), IRS (insulin receptor substrate), PI3K (phosphoinositide 3-kinase).
